Protoporphyrin-IX biosynthesis in Staphylococcus epidermidis (strain ATCC 12228 / FDA PCI 1200)

Class: Porphyrin-containing compound metabolism

Sub-pathway: 5-aminolevulinate from L-glutamyl-tRNA(Glu)
Step 1 of 2: Glutamyl-tRNA reductase, gene hemA (SE_1347), UniProt Q8CNY6, EC 1.2.1.70
  (S)-4-amino-5-oxopentanoate + tRNA(Glu) + NADP(+) = L-glutamyl-tRNA(Glu) + NADPH + H(+) [RHEA:12344]
  Evidence for the pathway: by sequence model
Step 2 of 2: Glutamate-1-semialdehyde 2,1-aminomutase 1, gene hemL1 (SE_1342), UniProt Q8CNZ1, EC 5.4.3.8
  (S)-4-amino-5-oxopentanoate = 5-aminolevulinate [RHEA:14265]
  Cofactors: pyridoxal 5'-phosphate
  Location: Cytoplasm
  Evidence for the pathway: by sequence model
Step 2 of 2: Glutamate-1-semialdehyde 2,1-aminomutase 2, gene hemL2 (SE_1548), UniProt Q8CRW7, EC 5.4.3.8
  (S)-4-amino-5-oxopentanoate = 5-aminolevulinate [RHEA:14265]
  Cofactors: pyridoxal 5'-phosphate
  Location: Cytoplasm
  Evidence for the pathway: by sequence model

Sub-pathway: coproporphyrinogen-III from 5-aminolevulinate
Step 1 of 4: Delta-aminolevulinic acid dehydratase, gene hemB (SE_1343), UniProt Q8CNZ0, EC 4.2.1.24
  2 5-aminolevulinate = porphobilinogen + 2 H2O + H(+) [RHEA:24064]
  Cofactors: Zn(2+)
Step 2 of 4: Porphobilinogen deaminase, gene hemC (SE_1345), UniProt Q8CNY8, EC 2.5.1.61
  4 porphobilinogen + H2O = hydroxymethylbilane + 4 NH4(+) [RHEA:13185]
  Cofactors: dipyrromethane
  Evidence for the pathway: by sequence model
Step 4 of 4: Uroporphyrinogen decarboxylase, gene hemE (SE_1513), UniProt Q8CNS0, EC 4.1.1.37
  uroporphyrinogen III + 4 H(+) = coproporphyrinogen III + 4 CO2 [RHEA:19865]
  Location: Cytoplasm
  Function: Catalyzes the decarboxylation of four acetate groups of uroporphyrinogen-III to yield coproporphyrinogen-III.
  Evidence for the pathway: by sequence model
